Complex: High-throughput cluster 169
Organism: Saccharomyces cerevisiae S288C
Source: YHTP2008, clusters from affinity purification and mass spectrometry

Subunits:
1. MSH2
2. MSH3
3. MSH6

Related known complex: MSH2/MSH3 complex, MSH2/MSH6 complex